AprY, Oxidase (MITE MITE0000227; uniprot B8NCQ4, genpept EED52437.1)

Organism: Aspergillus flavus NRRL3357
Cluster: asperipin 2a (MIBiG BGC0001306)
Cofactors: Ascorbic acid, NADP, Cu
Auxiliary enzymes: AprR (Reductase)
DUF3328-containing enzyme. AprY sequence tag (AFLA_041390) found in SI pS10 of referenced paper of Ye et al 2018

Reaction 1: oxidation. Oxidative cyclization of Y2 and Y6 in the FYYTGY hexapeptide, no leader peptide required. The sequence KRFYYTGYKR did not lead to any products
  C[C@@H](O)[C@H](NC(=O)[C@H](Cc1ccc(O)cc1)NC(=O)[C@H](Cc1ccc(O)cc1)NC(=O)[C@@H](N)Cc1ccccc1)C(=O)NCC(=O)N[C@@H](Cc1ccc(O)cc1)C(=O)O => C[C@@H](O)[C@@H]1NC(=O)[C@@H](NC(=O)[C@H](Cc2ccc(O)cc2)NC(=O)[C@@H](N)Cc2ccccc2)[C@@H](c2ccc(O)cc2)Oc2ccc(cc2)C[C@@H](C(=O)O)NC(=O)CNC1=O (Asperipin-2a intermediate with a single macrocycle) [intermediate]
  reaction SMARTS: [#6:1]\[#6@:2](-[#6@@:4](\[#6:41](-[#7:43]-[#6:44]-[#6:45](-[#7:47]/[#6@:48](-[#6:57](-[#8:59])=[#8:58])-[#6:49]-[#6:50]1:[#6:56]:[#6:55]:[#6:53](-[#8:54]):[#6:52]:[#6:51]:1)=[#8:46])=[#8:42])-[#7:5]-[#6:6](\[#6@@:8](-[#7:17]-[#6:18](/[#6@@:20](-[#7:29]-[#6:30](-[#6@:32](-[#6:34]-[#6:35]1:[#6:40]:[#6:39]:[#6:38]:[#6:37]:[#6:36]:1)/[#7:33])=[#8:31])-[#6:21]-[#6:22]1:[#6:28]:[#6:27]:[#6:25](-[#8:26]):[#6:24]:[#6:23]:1)=[#8:19])-[#6:9]-[#6:10]1:[#6:16]:[#6:15]:[#6:13](-[#8:14]):[#6:12]:[#6:11]:1)=[#8:7])-[#8:3]>>[#6:1]\[#6@:2](-[#6@:4]1\[#6:41](-[#7:43]-[#6:44]-[#6:45](-[#7:47]/[#6@:48](-[#6:57](-[#8:59])=[#8:58])-[#6:49]-[#6:50]2:[#6:51]:[#6:52]:[#6:53](-[#8:54]\[#6@:9](-[#6:10]3:[#6:16]:[#6:15]:[#6:13](-[#8:14]):[#6:12]:[#6:11]:3)-[#6@:8](-[#7:17]-[#6:18](/[#6@@:20](-[#7:29]-[#6:30](-[#6@:32](-[#6:34]-[#6:35]3:[#6:40]:[#6:39]:[#6:38]:[#6:37]:[#6:36]:3)/[#7:33])=[#8:31])-[#6:21]-[#6:22]3:[#6:23]:[#6:24]:[#6:25](-[#8:26]):[#6:27]:[#6:28]:3)=[#8:19])\[#6:6](=[#8:7])-[#7:5]-1):[#6:55]:[#6:56]:2)=[#8:46])=[#8:42])-[#8:3]
  evidence: Heterologous expression, In vitro assay; doi:10.1021/jacs.4c18770
Reaction 2: oxidation. Oxidative cyclization of Y2 and Y6 in the FYYTGY hexapeptide, no leader peptide required. The sequence KRFYYTGYKR did not lead to any products
  C[C@@H](O)[C@H](NC(=O)[C@H](Cc1ccc(O)cc1)NC(=O)[C@H](Cc1ccc(O)cc1)NC(=O)[C@@H](N)Cc1ccccc1)C(=O)NCC(=O)N[C@@H](Cc1ccc(O)cc1)C(=O)O => C[C@@H](O)[C@@H]1NC(=O)[C@H]2NC(=O)[C@H](Cc3ccc(O)cc3)NC(=O)[C@@H](O)[C@@H](c3ccccc3)Oc3ccc(cc3)[C@H]2Oc2ccc(cc2)C[C@@H](C(=O)O)NC(=O)CNC1=O (Two-step macrocyclization leading to Asperipin-2a)
  reaction SMARTS: [#6:1]\[#6@:2](-[#6@@:4](\[#6:41](-[#7:43]-[#6:44]-[#6:45](-[#7:47]/[#6@:48](-[#6:57](-[#8:59])=[#8:58])-[#6:49]-[#6:50]1:[#6:56]:[#6:55]:[#6:53](-[#8:54]):[#6:52]:[#6:51]:1)=[#8:46])=[#8:42])-[#7:5]-[#6:6](\[#6@@:8](-[#7:17]-[#6:18](/[#6@@:20](-[#7:29]-[#6:30](-[#6@:32](-[#6:34]-[#6:35]1:[#6:40]:[#6:39]:[#6:38]:[#6:37]:[#6:36]:1)/[#7:33])=[#8:31])-[#6:21]-[#6:22]1:[#6:28]:[#6:27]:[#6:25](-[#8:26]):[#6:24]:[#6:23]:1)=[#8:19])-[#6:9]-[#6:10]1:[#6:16]:[#6:15]:[#6:13](-[#8:14]):[#6:12]:[#6:11]:1)=[#8:7])-[#8:3]>>[#6:1]\[#6@:2](-[#6@:4]1\[#6:41](-[#7:43]-[#6:44]-[#6:45](-[#7:47]/[#6@:48](-[#6:57](-[#8:59])=[#8:58])-[#6:49]-[#6:50]2:[#6:51]:[#6:52]:[#6:53](-[#8:54]\[#6@@:9]3-[#6:10]4:[#6:16]:[#6:15]:[#6:13](-[#8:14]/[#6@:34](-[#6:35]5:[#6:40]:[#6:39]:[#6:38]:[#6:37]:[#6:36]:5)-[#6@:32](/[#8])-[#6:30](=[#8:31])-[#7:29]-[#6@@:20](-[#6:21]-[#6:22]5:[#6:23]:[#6:24]:[#6:25](-[#8:26]):[#6:27]:[#6:28]:5)/[#6:18](=[#8:19])-[#7:17]-[#6@@:8]-3\[#6:6](=[#8:7])-[#7:5]-1):[#6:12]:[#6:11]:4):[#6:55]:[#6:56]:2)=[#8:46])=[#8:42])-[#8:3]
  evidence: Heterologous expression, In vitro assay; doi:10.1021/jacs.4c18770
Reaction 3: oxidation. Oxidative cyclization of Y2 and Y6 in the FYYTGY hexapeptide, no leader peptide required. The sequence KRFYYTGYKR did not lead to any products
  C[C@@H](O)[C@H](NC(=O)[C@H](Cc1ccc(O)cc1)NC(=O)[C@H](Cc1ccc(O)cc1)NC(=O)[C@@H](N)Cc1ccccc1)C(=O)NCC(=O)N[C@@H](Cc1ccc(O)cc1)C(=O)O => C[C@@H](O)[C@@H]1NC(=O)[C@H]2NC(=O)[C@H](Cc3ccc(O)cc3)NC(=O)[C@@H](N)[C@@H](c3ccccc3)Oc3ccc(cc3)[C@H]2Oc2ccc(cc2)C[C@@H](C(=O)O)NC(=O)CNC1=O (Two-step macrocyclization leading to Asperipin-2a-like molecule with N-terminal amine )
  reaction SMARTS: [#6:1]\[#6@:2](-[#6@@:4](\[#6:41](-[#7:43]-[#6:44]-[#6:45](-[#7:47]/[#6@:48](-[#6:57](-[#8:59])=[#8:58])-[#6:49]-[#6:50]1:[#6:56]:[#6:55]:[#6:53](-[#8:54]):[#6:52]:[#6:51]:1)=[#8:46])=[#8:42])-[#7:5]-[#6:6](\[#6@@:8](-[#7:17]-[#6:18](/[#6@@:20](-[#7:29]-[#6:30](-[#6@:32](-[#6:34]-[#6:35]1:[#6:40]:[#6:39]:[#6:38]:[#6:37]:[#6:36]:1)/[#7:33])=[#8:31])-[#6:21]-[#6:22]1:[#6:28]:[#6:27]:[#6:25](-[#8:26]):[#6:24]:[#6:23]:1)=[#8:19])-[#6:9]-[#6:10]1:[#6:16]:[#6:15]:[#6:13](-[#8:14]):[#6:12]:[#6:11]:1)=[#8:7])-[#8:3]>>[#6:1]\[#6@:2](-[#6@:4]1\[#6:41](-[#7:43]-[#6:44]-[#6:45](-[#7:47]/[#6@:48](-[#6:57](-[#8:59])=[#8:58])-[#6:49]-[#6:50]2:[#6:51]:[#6:52]:[#6:53](-[#8:54]\[#6@@:9]3-[#6:10]4:[#6:16]:[#6:15]:[#6:13](-[#8:14]/[#6@:34](-[#6:35]5:[#6:40]:[#6:39]:[#6:38]:[#6:37]:[#6:36]:5)-[#6@:32](/[#7:33])-[#6:30](=[#8:31])-[#7:29]-[#6@@:20](-[#6:21]-[#6:22]5:[#6:23]:[#6:24]:[#6:25](-[#8:26]):[#6:27]:[#6:28]:5)/[#6:18](=[#8:19])-[#7:17]-[#6@@:8]-3\[#6:6](=[#8:7])-[#7:5]-1):[#6:12]:[#6:11]:4):[#6:55]:[#6:56]:2)=[#8:46])=[#8:42])-[#8:3]
  evidence: Heterologous expression, In vitro assay; doi:10.1021/jacs.4c18770

References: doi:10.1021/jacs.4c18770, doi:10.1039/C8OB02824A